Pathway: 1,4-dihydroxy-2-naphthoate biosynthesis
Organism: Shewanella woodyi (strain ATCC 51908 / MS32)

Class: Quinol/quinone metabolism

Sub-pathway: 1,4-dihydroxy-2-naphthoate from chorismate
Step 2 of 7: 2-succinyl-5-enolpyruvyl-6-hydroxy-3-cyclohexene-1-carboxylate synthase, gene menD (Swoo_0209), UniProt B1KM97, EC 2.2.1.9
  isochorismate + 2-oxoglutarate + H(+) = 5-enolpyruvoyl-6-hydroxy-2-succinyl-cyclohex-3-ene-1-carboxylate + CO2 [RHEA:25593]
  Cofactors: Mg(2+), Mn(2+), thiamine diphosphate
  Function: Catalyzes the thiamine diphosphate-dependent decarboxylation of 2-oxoglutarate and the subsequent addition of the resulting succinic semialdehyde-thiamine pyrophosphate anion to isochorismate to yield 2-succinyl-5-enolpyruvyl-6-hydroxy-3-cyclohexene-1-carboxylate (SEPHCHC).
  Evidence for the pathway: by sequence model
